Calm2
Organism: Mus musculus
Protein name: Calmodulin-2

Receptors in cell-cell communication lists:
- Mylk (Myosin light chain kinase, smooth muscle): listed by Cain 2020, CellTalkDB, NicheNet v1; PMID 1737757, 14597710
- Adcy8 (Adenylate cyclase type 8): listed by Cain 2020, CellTalkDB; PMID 24071896
- Cacna1c (Voltage-dependent L-type calcium channel subunit alpha-1C): listed by Cain 2020, CellTalkDB; PMID 19340532
- Grm7 (Metabotropic glutamate receptor 7): listed by Cain 2020, CellTalkDB; PMID 10488094
- Kcnq3 (Potassium voltage-gated channel subfamily KQT member 3): listed by Cain 2020, CellTalkDB; PMID 12223552
- Mylk2 (Myosin light chain kinase 2, skeletal/cardiac muscle): listed by Cain 2020, NicheNet v1
- Pde1a (Dual specificity calcium/calmodulin-dependent 3',5'-cyclic nucleotide phosphodiesterase 1A): listed by Cain 2020, NicheNet v1
- Pde1b (Dual specificity calcium/calmodulin-dependent 3',5'-cyclic nucleotide phosphodiesterase 1B): listed by Cain 2020, NicheNet v1
- Pde1c (Dual specificity calcium/calmodulin-dependent 3',5'-cyclic nucleotide phosphodiesterase 1C): listed by Cain 2020, NicheNet v1
- Scn10a (Sodium channel protein type 10 subunit alpha): listed by Cain 2020, CellTalkDB; PMID 16598065
- Scn4a (Sodium channel protein type 4 subunit alpha): listed by Cain 2020, CellTalkDB; PMID 12967988
- Trpc5 (Short transient receptor potential channel 5): listed by Cain 2020, CellTalkDB; PMID 15987684
- Abca1 (Phospholipid-transporting ATPase ABCA1): listed by Cain 2020
- Aqp6 (Aquaporin-6): listed by Cain 2020
- Cnga2 (Cyclic nucleotide-gated channel alpha-2): listed by NicheNet v1
- Egfr (Epidermal growth factor receptor): listed by Cain 2020
- Gp6 (Platelet glycoprotein VI): listed by Cain 2020
- Grm5 (Metabotropic glutamate receptor 5): listed by Cain 2020
- Insr (Insulin receptor): listed by Cain 2020
- Kcnh1 (Voltage-gated delayed rectifier potassium channel KCNH1): listed by NicheNet v1
- Kcnq1 (Potassium voltage-gated channel subfamily KQT member 1): listed by Cain 2020
- Kcnq5 (Potassium voltage-gated channel subfamily KQT member 5): listed by Cain 2020
- Plpp6 (Polyisoprenoid diphosphate/phosphate phosphohydrolase PLPP6): listed by Cain 2020
- Sell (L-selectin): listed by Cain 2020